Enzyme: aculeacin-A deacylase
EC 3.5.1.70
Class: Hydrolases > Acting on carbon-nitrogen bonds, other than peptide bonds > In linear amides
Systematic name: aculeacin-A amidohydrolase
Also called: aculeacin A acylase

Reaction:
Hydrolysis of the amide bond in aculeacin A and related neutral lipopeptide antibiotics, releasing the long-chain fatty acid side-chain

History:
EC 3.5.1.70 created 1992

References:
Takeshima H et al. A deacylation enzyme for aculeacin A, a neutral lipopeptide antibiotic, from Actinoplanes utahensis: purification and characterization. J Biochem (Tokyo) 105:606-10 (1989) PMID:2760018
